The Saxitoxin (STX) Family (TC 8.B.47)

Transporter Classification Database family. Class 8: Accessory Factors Involved in Transport; subclass 8.B: Ribosomally synthesized protein/peptide toxins/agonists that target channels and carriers. 1 transport systems.

8.B.47.1.1  Saxitoxin (STX) of 391 aas and 1 N-terminal TMSs. The active toxin is 41 aas long. See family description for more details (Zakrzewska et al. 2025).
Example: STX of Takifugu pardalis (Panther puffer) (Tetraodon pardalis)
Protein: psbp1 (Q90WJ7) - Saxitoxin and tetrodotoxin-binding protein 1 - Takifugu pardalis (Panther puffer) (Tetraodon pardalis) - Secreted